Target: ATP8A2
Organism: Homo sapiens
Identifier: Q9NTI2
Protein name: Phospholipid-transporting ATPase IB

Regulation collected from pathway and interaction resources:
- Signalling regulators without a cited paper, each activates ATP8A2: ADCY10, ASAH1 [Cui2007, Wang]
- AR (Androgen receptor) regulates transcription of ATP8A2 [HTRIdb; PMID 20610535]
- FOXP3 (Forkhead box protein P3) regulates transcription of ATP8A2 [HTRIdb; PMID 20554955]
- Binding partners, no direction known: APAF1 [Cui2007, Wang]

Intercellular roles and location: intracellular, plasma membrane, receptor, transmembrane